Organism: Homo sapiens

Regulation collected from pathway and interaction resources:
AR (Androgen receptor) regulates transcription of [this gene product] [HTRIdb; PMID 20610535]

Intercellular roles and location: intracellular

Target: ROPN1B
Identifier: Q9BZX4
Protein name: Ropporin-1B